Equation: L-tryptophan + H(+) = tryptamine + CO2
Left side:
- L-tryptophan [L-tryptophan zwitterion]: CHEBI:57912; formula C11H12N2O2, charge 0; SMILES [NH3+][C@@H](Cc1c[nH]c2ccccc12)C(=O)[O-]
- H(+) [hydron]: CHEBI:15378; formula H, charge 1; SMILES [H+]
Right side:
- tryptamine [tryptaminium]: CHEBI:57887; formula C10H13N2, charge 1; SMILES [NH3+]CCc1c[nH]c2ccccc12
- CO2 [carbon dioxide]: CHEBI:16526; formula CO2, charge 0; SMILES O=C=O
Reaction SMILES (left to right): [NH3+][C@@H](CC1=CNC2=C1C=CC=C2)C(=O)[O-].[H+]>>[NH3+]CCC1=CNC2=C1/C=C\C=C/2.O=C=O
Status: approved, chemically balanced.

Enzymes curated in Swiss-Prot (12 proteins, 9 organisms):
- Bacillus atrophaeus: (I0DFJ0; physiological direction left-to-right; experimental; PMID:23628927, PMID:33713143)
- Camptotheca acuminata (Happy tree): TDC1 (P93082; experimental; PMID:27432874, PMID:9225462); TDC2 (P93083; experimental; PMID:9225462)
- Catharanthus roseus (Madagascar periwinkle) (Vinca rosea): TDC (P17770; physiological direction left-to-right; experimental; PMID:23204519)
- Clostridium sporogenes (strain ATCC 15579): CLOSPO_02083 (J7SZ64; experimental; PMID:25263219)
- Mediterraneibacter gnavus (strain ATCC 29149 / DSM 114966 / JCM 6515 / VPI C7-9) (Ruminococcus gnavus): RUMGNA_01526 (A7B1V0; experimental; PMID:25263219)
- Oryza sativa subsp. japonica (Rice): TDC1 (Q6ZJK7; physiological direction left-to-right; experimental; PMID:17763868, PMID:32595985); TDC2 (Q7XHL3; experimental; PMID:17763868)
- Penicillium expansum (Blue mold rot fungus): cnsB (A0A0A2IDH4; physiological direction left-to-right; experimental; PMID:25571861)
- Psilocybe cubensis (Psychedelic mushroom) (Stropharia cubensis): PcncAAAD (A0A4P1LYB6; physiological direction left-to-right; experimental; PMID:30484626); psiD (P0DPA6; physiological direction left-to-right; experimental; PMID:28763571, PMID:31150155, PMID:40121242, PMID:36327140)
- Psilocybe cyanescens: psiD (A0A286LEZ8; physiological direction left-to-right; experimental; PMID:30283667)

Literature: PMID:28763571, PMID:4036551, PMID:24310513, PMID:9225462, PMID:4441405

Enzyme classification: EC 4.1.1.105, L-tryptophan decarboxylase; EC 4.1.1.28, aromatic-L-amino-acid decarboxylase
Gene Ontology function: GO:0036469 L-tryptophan decarboxylase activity
Cross-references: MetaCyc AROMATIC-L-AMINO-ACID-DECARBOXYLASE-RXN; KEGG R00685
Rhea entry RHEA:30339.
